Pathway figure: Innate Immune Evasion Strategies of DNA and RNA viruses
Paper: Innate Immune Evasion Strategies of DNA and RNA viruses. Dia C. Beachboard, et al. Curr Opin Microbiol. ;32:113-119. PMC4983539, F1
Possible Homo sapiens genes, matched automatically to the figure's text: TRIM25, MAVS, TRAF3, TBK1, IRF3, IRF7

Caption: The RIG-I-like receptors RIG-I and MDA5 are activated by viral dsRNA in the cell cytoplasm. PP1α/ϒ dephosphorylates MDA5 at S88 to allow subsequent signaling. TRIM25 and RIPLET are E3 ubiquitin ligases that ubiquitinate RIG-I for its full activation. The 14-3-3ε protein mediates RIG-I translocation to the membrane to interact with MAVS. MAVS is the adaptor protein for both RIG-I and MDA5 and recruits downstream signaling molecules to mediate signaling to both IRF3/7 and NFκB. Several aspects of this signaling pathway are inhibited by viruses, as shown here. Abbreviations: Coxsackievirus B3 (CVB3), Dengue virus (DenV), enterovirus 68 (EV-D68), enterovirus 71 (EV-D71), hepatitis C virus (HCV), human immunodeficiency virus (HIV), molluscum contagiosum virus (MCV), poliovirus (PV), porcine reproductive and respiratory syndrome virus (PRRSV), and West Nile virus (WNV).
